OR2D2 (olfactory receptor, family 2, subfamily D, member 2)
Signalling relations curated in SPIKE. Organism: Homo sapiens.

- Member of: Olfactory receptors-F2 (family)